Caption: Pathophysiology of NAFLD as a continuum from obesity to metabolic syndrome and diabetes. Environmental factors affect the expression of genes, inducing weight gain. When the capacity of expansion of subcutaneous adipose tissue (AT) is reached, an increased free fatty acids (FFAs) mobilization arises, resulting in visceral and ectopic fat deposition. One ectopic site is the muscle, where increased FFAs deposition promotes insulin resistance (IR), inhibiting insulin-mediated glucose uptake. On the other hand, AT insulin resistance facilitates lipolysis and increases the flux of FFAs to the liver, inducing hepatic IR and enhancing glucose production, de novo hepatic lipogenesis, VLDL release and atherogenic dyslipidemia. FFAs spill over into the pancreas, causing β-cell dysfunction by lipotoxicity, hyperglycemia and diabetes (the twin cycle hypothesis). Increased liver fat also promotes hepatic glucagon resistance (GR) over the amino acids (AAs) metabolism, reducing ureagenesis and resulting in hyper-aminoacidemia. Increased AAs stimulate glucagon production to compensate for hepatic GR, and a vicious cycle is installed (the liver-pancreas axis). This hyperglucagonemia also leads to an increased hepatic glucose release. The globally IR state results in hyperinsulinemia, which may enhance sodium reabsorption and increase sympathetic nervous system activity, contributing to the hypertension. Inflamed dysfunctional AT becomes more insulin resistant and releases pro-inflammatory adipokines, while decreases anti-inflammatory adiponectin. In the liver, triglycerides and toxic metabolites induce lipotoxicity, mitochondrial dysfunction and endoplasmic reticulum stress, leading to hepatocyte damage, apoptosis and fibrosis. These dysfunctional hepatocytes synthesize and secret the dipeptidyl peptidase 4 (DPP4), which promotes inflammation of AT macrophages and more IR. AAs amino acids, AT adipose tissue, DPP4 dipeptidyl peptidase 4, FFA free fatty acid, GR glucagon resistance, HDL high-density lipoprotein, IR insulin resistance, LDL low-density lipoprotein, NAFLD nonalcoholic fatty liver disease, SAT subcutaneous adipose tissue, SNS sympathetic nervous system, VAT visceral adipose tissue, VLDL very low-density lipoprotein. Pointed arrows indicate stimulation or enhancement, while blunt ends indicate inhibition or repression. Dashed arrows indicate progressive reduction in a pathway
Paper: NAFLD as a continuum: from obesity to metabolic syndrome and diabetes. Amélio F. Godoy-Matos, et al. Diabetol Metab Syndr. 2020;12:60. PMC7359287, F1
Pathway figure: Pathophysiology of NAFLD as a continuum from obesity to metabolic syndrome and diabetes
